One subsystem of iECs_1301, a genome-scale metabolic model of Escherichia coli O157:H7 str. Sakai: 324 reactions and 239 genes (part 1 of 2).

1. 2-Acyl-sn-glycero-3-phosphatidate (n-C18:0) transporter via facilitated diffusion (periplasm)
   2-octadecanoyl-sn-glycerol 3-phosphate [periplasm] -> 2-octadecanoyl-sn-glycerol 3-phosphate [cytosol]
   Genes: ECs3692

2. 2-Acyl-sn-glycero-3-phosphatidate (n-C18:1) transporter via facilitated diffusion (periplasm)
   2-octadec-11-enoyl-sn-glycerol 3-phosphate [periplasm] -> 2-octadec-11-enoyl-sn-glycerol 3-phosphate [cytosol]
   Genes: ECs3692

3. 2-Acyl-sn-glycero-3-phosphoethanolamine (n-C12:0) transporter via facilitated diffusion (periplasm)
   2-Acyl-sn-glycero-3-phosphoethanolamine (n-C12:0) [periplasm] -> 2-Acyl-sn-glycero-3-phosphoethanolamine (n-C12:0) [cytosol]
   Genes: ECs3692

4. 2-Acyl-sn-glycero-3-phosphoethanolamine (n-C14:0) transporter via facilitated diffusion (periplasm)
   2-Acyl-sn-glycero-3-phosphoethanolamine (n-C14:0) [periplasm] -> 2-Acyl-sn-glycero-3-phosphoethanolamine (n-C14:0) [cytosol]
   Genes: ECs3692

5. 2-Acyl-sn-glycero-3-phosphoethanolamine (n-C14:1) transporter via facilitated diffusion (periplasm)
   2-Acyl-sn-glycero-3-phosphoethanolamine (n-C14:1) [periplasm] -> 2-Acyl-sn-glycero-3-phosphoethanolamine (n-C14:1) [cytosol]
   Genes: ECs3692

6. 2-Acyl-sn-glycero-3-phosphoethanolamine (n-C16:0) transporter via facilitated diffusion (periplasm)
   2-Acyl-sn-glycero-3-phosphoethanolamine (n-C16:0) [periplasm] -> 2-Acyl-sn-glycero-3-phosphoethanolamine (n-C16:0) [cytosol]
   Genes: ECs3692

7. 2-Acyl-sn-glycero-3-phosphoethanolamine (n-C16:1) transporter via facilitated diffusion (periplasm)
   2-Acyl-sn-glycero-3-phosphoethanolamine (n-C16:1) [periplasm] -> 2-Acyl-sn-glycero-3-phosphoethanolamine (n-C16:1) [cytosol]
   Genes: ECs3692

8. 2-Acyl-sn-glycero-3-phosphoethanolamine (n-C18:0) transporter via facilitated diffusion (periplasm)
   2-Acyl-sn-glycero-3-phosphoethanolamine (n-C18:0) [periplasm] -> 2-Acyl-sn-glycero-3-phosphoethanolamine (n-C18:0) [cytosol]
   Genes: ECs3692

9. 2-Acyl-sn-glycero-3-phosphoethanolamine (n-C18:1) transporter via facilitated diffusion (periplasm)
   2-Acyl-sn-glycero-3-phosphoethanolamine (n-C18:1) [periplasm] -> 2-Acyl-sn-glycero-3-phosphoethanolamine (n-C18:1) [cytosol]
   Genes: ECs3692

10. 1,2 diacylglycerol transport via flipping (periplasm to cytoplasm, n-C12:0)
   1,2-Diacyl-sn-glycerol (didodecanoyl, n-C12:0) [periplasm] -> 1,2-Diacyl-sn-glycerol (didodecanoyl, n-C12:0) [cytosol]

11. 2-Acyl-sn-glycero-3-phosphoglycerol (n-C12:0) transporter via facilitated diffusion (periplasm)
   2-Acyl-sn-glycero-3-phosphoglycerol (n-C12:0) [periplasm] -> 2-Acyl-sn-glycero-3-phosphoglycerol (n-C12:0) [cytosol]
   Genes: ECs3692

12. 1,2 diacylglycerol transport via flipping (periplasm to cytoplasm, n-C14:0)
   1,2-Diacyl-sn-glycerol (ditetradecanoyl, n-C14:0) [periplasm] -> 1,2-Diacyl-sn-glycerol (ditetradecanoyl, n-C14:0) [cytosol]

13. 1,2 diacylglycerol transport via flipping (periplasm to cytoplasm, n-C14:1)
   1,2-Diacyl-sn-glycerol (ditetradec-7-enoyl, n-C14:1) [periplasm] -> 1,2-Diacyl-sn-glycerol (ditetradec-7-enoyl, n-C14:1) [cytosol]

14. 2-Acyl-sn-glycero-3-phosphoglycerol (n-C14:0) transporter via facilitated diffusion (periplasm)
   2-Acyl-sn-glycero-3-phosphoglycerol (n-C14:0) [periplasm] -> 2-Acyl-sn-glycero-3-phosphoglycerol (n-C14:0) [cytosol]
   Genes: ECs3692

15. 2-Acyl-sn-glycero-3-phosphoglycerol (n-C14:1) transporter via facilitated diffusion (periplasm)
   2-Acyl-sn-glycero-3-phosphoglycerol (n-C14:1) [periplasm] -> 2-Acyl-sn-glycero-3-phosphoglycerol (n-C14:1) [cytosol]
   Genes: ECs3692

16. 2-Acyl-sn-glycero-3-phosphoglycerol (n-C16:0) transporter via facilitated diffusion (periplasm)
   2-Acyl-sn-glycero-3-phosphoglycerol (n-C16:0) [periplasm] -> 2-Acyl-sn-glycero-3-phosphoglycerol (n-C16:0) [cytosol]
   Genes: ECs3692

17. 2-Acyl-sn-glycero-3-phosphoglycerol (n-C16:1) transporter via facilitated diffusion (periplasm)
   2-Acyl-sn-glycero-3-phosphoglycerol (n-C16:1) [periplasm] -> 2-Acyl-sn-glycero-3-phosphoglycerol (n-C16:1) [cytosol]
   Genes: ECs3692

18. 1,2 diacylglycerol transport via flipping (periplasm to cytoplasm, n-C16:0)
   1,2-Diacyl-sn-glycerol (dihexadecanoyl, n-C16:0) [periplasm] -> 1,2-Diacyl-sn-glycerol (dihexadecanoyl, n-C16:0) [cytosol]

19. 1,2 diacylglycerol transport via flipping (periplasm to cytoplasm, n-C16:1)
   1,2-Diacyl-sn-glycerol (dihexadec-9-enoyl, n-C16:1) [periplasm] -> 1,2-Diacyl-sn-glycerol (dihexadec-9-enoyl, n-C16:1) [cytosol]

20. 2-Acyl-sn-glycero-3-phosphoglycerol (n-C18:0) transporter via facilitated diffusion (periplasm)
   2-Acyl-sn-glycero-3-phosphoglycerol (n-C18:0) [periplasm] -> 2-Acyl-sn-glycero-3-phosphoglycerol (n-C18:0) [cytosol]
   Genes: ECs3692

21. 2-Acyl-sn-glycero-3-phosphoglycerol (n-C18:1) transporter via facilitated diffusion (periplasm)
   2-Acyl-sn-glycero-3-phosphoglycerol (n-C18:1) [periplasm] -> 2-Acyl-sn-glycero-3-phosphoglycerol (n-C18:1) [cytosol]
   Genes: ECs3692

22. 1,2 diacylglycerol transport via flipping (periplasm to cytoplasm, n-C18:0)
   1,2-Diacyl-sn-glycerol (dioctadecanoyl, n-C18:0) [periplasm] -> 1,2-Diacyl-sn-glycerol (dioctadecanoyl, n-C18:0) [cytosol]

23. 1,2 diacylglycerol transport via flipping (periplasm to cytoplasm, n-C18:1)
   1,2-Diacyl-sn-glycerol (dioctadec-11-enoyl, n-C18:1) [periplasm] -> 1,2-Diacyl-sn-glycerol (dioctadec-11-enoyl, n-C18:1) [cytosol]

24. (R)-Propane-1,2-diol facilitated transport (periplasm)
   (R)-Propane-1,2-diol [periplasm] <-> (R)-Propane-1,2-diol [cytosol]

25. (S)-Propane-1,2-diol facilitated transport (periplasm)
   (S)-Propane-1,2-diol [periplasm] <-> (S)-Propane-1,2-diol [cytosol]

26. 1,4-alpha-D-glucan transport via ABC system (periplasm)
   1,4-alpha-D-glucan [periplasm] + ATP [cytosol] + H2O [cytosol] -> 1,4-alpha-D-glucan [cytosol] + ADP [cytosol] + H+ [cytosol] + Phosphate [cytosol]
   Genes: ECs5017 and ECs5016 and ECs5015 and ECs5018

27. 2,3-diaminopropionate transport in via proton symport
   2,3-diaminopropionate [periplasm] + H+ [periplasm] -> 2,3-diaminopropionate [cytosol] + H+ [cytosol]

28. 2-Acyl-sn-glycero-3-phosphatidate (n-C12:0) transporter via facilitated diffusion (periplasm)
   2-dodecanoyl-sn-glycerol 3-phosphate [periplasm] -> 2-dodecanoyl-sn-glycerol 3-phosphate [cytosol]
   Genes: ECs3692

29. 2-Acyl-sn-glycero-3-phosphatidate (n-C14:0) transporter via facilitated diffusion (periplasm)
   2-tetradecanoyl-sn-glycerol 3-phosphate [periplasm] -> 2-tetradecanoyl-sn-glycerol 3-phosphate [cytosol]
   Genes: ECs3692

30. 2-Acyl-sn-glycero-3-phosphatidate (n-C14:1) transporter via facilitated diffusion (periplasm)
   2-tetradec-7-enoyl-sn-glycerol 3-phosphate [periplasm] -> 2-tetradec-7-enoyl-sn-glycerol 3-phosphate [cytosol]
   Genes: ECs3692

31. 2-Acyl-sn-glycero-3-phosphatidate (n-C16:0) transporter via facilitated diffusion (periplasm)
   2-hexadecanoyl-sn-glycerol 3-phosphate [periplasm] -> 2-hexadecanoyl-sn-glycerol 3-phosphate [cytosol]
   Genes: ECs3692

32. 2-Acyl-sn-glycero-3-phosphatidate (n-C16:1) transporter via facilitated diffusion (periplasm)
   2-hexadec-9-enoyl-sn-glycerol 3-phosphate [periplasm] -> 2-hexadec-9-enoyl-sn-glycerol 3-phosphate [cytosol]
   Genes: ECs3692

33. 3-hydroxypropionate transport via proton symport (periplasm)
   3-Hydroxypropanoate [cytosol] + H+ [cytosol] -> 3-Hydroxypropanoate [periplasm] + H+ [periplasm]

34. Acetaldehyde reversible transport (periplasm)
   Acetaldehyde [periplasm] <-> Acetaldehyde [cytosol]
   Genes: none (spontaneous)

35. 5-Methylthio-D-ribose transport via proton symport (periplasm)
   5-Methylthio-D-ribose [cytosol] + H+ [cytosol] -> 5-Methylthio-D-ribose [periplasm] + H+ [periplasm]

36. N-Acetyl-D-glucosamine transport via PEP:Pyr PTS  (periplasm)
   N-Acetyl-D-glucosamine [periplasm] + Phosphoenolpyruvate [cytosol] -> N-Acetyl-D-glucosamine 6-phosphate [cytosol] + Pyruvate [cytosol]
   Genes: (ECs3289 and ECs1479 and ECs3287 and ECs3288) or (ECs0709 and ECs3287 and ECs3288)

37. Pyruvate reversible transport via proton symport (periplasm)
   H+ [periplasm] + Pyruvate [periplasm] <-> H+ [cytosol] + Pyruvate [cytosol]

38. N-acetyl-D-mannosamine transport via PTS  (periplasm)
   N-Acetyl-D-mannosamine [periplasm] + Phosphoenolpyruvate [cytosol] -> N-Acetyl-D-mannosamine 6-phosphate [cytosol] + Pyruvate [cytosol]
   Genes: ECs2527 and ECs2528 and ECs2529 and ECs3287 and ECs3288

39. N-acetylmuramate transport via PEP:Pyr PTS (periplasm)
   N-Acetylmuramate [periplasm] + Phosphoenolpyruvate [cytosol] -> N-acetylmuramate 6-phosphate [cytosol] + Pyruvate [cytosol]
   Genes: ECs3289 and ECs3300 and ECs3287 and ECs3288

40. N-acetylneuraminate proton symport (periplasm)
   N-Acetylneuraminate [periplasm] + H+ [periplasm] -> N-Acetylneuraminate [cytosol] + H+ [cytosol]
   Genes: ECs4097

41. O-Acetyl-L-serine export via facilitated transport
   O-Acetyl-L-serine [cytosol] -> O-Acetyl-L-serine [periplasm]
   Genes: ECs3444 or ECs2140

42. Acetate reversible transport via proton symport (periplasm)
   Acetate [periplasm] + H+ [periplasm] <-> Acetate [cytosol] + H+ [cytosol]

43. Na+/Acetate symport (periplasm)
   Acetate [periplasm] + Sodium [periplasm] -> Acetate [cytosol] + Sodium [cytosol]
   Genes: ECs5049

44. Adenine transport via proton symport (reversible) (periplasm)
   Adenine [periplasm] + H+ [periplasm] <-> Adenine [cytosol] + H+ [cytosol]
   Genes: ECs4530 or ECs4651

45. D-alanyl-D-alanine (DalaDala) transport via ABC system (periplasm)
   D-Alanyl-D-alanine [periplasm] + ATP [cytosol] + H2O [cytosol] -> ADP [cytosol] + D-Alanyl-D-alanine [cytosol] + H+ [cytosol] + Phosphate [cytosol]
   Genes: (ECs2091 and ECs2090 and ECs2089 and ECs2088 and ECs2087) or (ECs4424 and ECs4423 and ECs4422 and ECs4421 and ECs4420)

46. Adenosine transport in via proton symport (periplasm)
   Adenosine [periplasm] + H+ [periplasm] -> Adenosine [cytosol] + H+ [cytosol]
   Genes: ECs3840 or ECs3272

47. L-alanine transport via ABC system (periplasm)
   L-Alanine [periplasm] + ATP [cytosol] + H2O [cytosol] -> ADP [cytosol] + L-Alanine [cytosol] + H+ [cytosol] + Phosphate [cytosol]
   Genes: ECs4301 and ECs4302 and ECs4304 and ECs4309 and ECs4303

48. L-alanine transport in via proton symport (periplasm)
   L-Alanine [periplasm] + H+ [periplasm] <-> L-Alanine [cytosol] + H+ [cytosol]

49. L-alanine transport in via proton symport (periplasm)
   L-Alanine [periplasm] + H+ [periplasm] -> L-Alanine [cytosol] + H+ [cytosol]
   Genes: ECs5186

50. Adenosylcobalamin transport via ABC system (periplasm)
   Adenosylcobalamin [periplasm] + ATP [cytosol] + H2O [cytosol] -> Adenosylcobalamin [cytosol] + ADP [cytosol] + H+ [cytosol] + Phosphate [cytosol]
   Genes: ECs2418 and ECs2416 and ECs0162

51. L-alanine transport in via sodium symport (periplasm)
   L-Alanine [periplasm] + Sodium [periplasm] -> L-Alanine [cytosol] + Sodium [cytosol]
   Genes: ECs0007

52. Allantoin transport in via proton symport (periplasm)
   Allantoin [periplasm] + H+ [periplasm] <-> Allantoin [cytosol] + H+ [cytosol]
   Genes: ECs0572

53. 2-oxoglutarate reversible transport via symport (periplasm)
   2-Oxoglutarate [periplasm] + H+ [periplasm] <-> 2-Oxoglutarate [cytosol] + H+ [cytosol]
   Genes: ECs3454

54. Aerobactin transport via ABC system (periplasm)
   Aerobactin [periplasm] + ATP [cytosol] + H2O [cytosol] -> ADP [cytosol] + Aerobactin [cytosol] + H+ [cytosol] + Phosphate [cytosol]
   Genes: ECs0157 and ECs0155 and ECs0156

55. L-aspartate transport in via proton symport (periplasm)
   L-Aspartate [periplasm] + H+ [periplasm] -> L-Aspartate [cytosol] + H+ [cytosol]
   Genes: ECs5059

56. L-aspartate transport in via proton symport (periplasm)
   L-Aspartate [periplasm] + H+ [periplasm] <-> L-Aspartate [cytosol] + H+ [cytosol]

57. Arbutin transport via PEP:Pyr PTS (periplasm)
   Arbutin [periplasm] + Phosphoenolpyruvate [cytosol] -> Arbutin 6-phosphate [cytosol] + Pyruvate [cytosol]
   Genes: ECs3571 and ECs3287 and ECs3288

58. L-Cysteinylglycine (Cys-Gly) transport via ABC system (periplasm)
   ATP [cytosol] + Cys Gly [periplasm] + H2O [cytosol] -> ADP [cytosol] + Cys Gly [cytosol] + H+ [cytosol] + Phosphate [cytosol]
   Genes: ECs4424 and ECs4423 and ECs4422 and ECs4421 and ECs4420

59. Choline transport via ABC system (periplasm)
   ATP [cytosol] + Choline [periplasm] + H2O [cytosol] -> ADP [cytosol] + Choline [cytosol] + H+ [cytosol] + Phosphate [cytosol]
   Genes: ECs3015 and ECs3016 and ECs3017 and ECs3018

60. Beta-alanine transport in via proton symport (periplasm)
   Beta-Alanine [periplasm] + H+ [periplasm] -> Beta-Alanine [cytosol] + H+ [cytosol]
   Genes: ECs5186

61. Choline transport via proton symport (periplasm)
   Choline [periplasm] + H+ [periplasm] -> Choline [cytosol] + H+ [cytosol]
   Genes: ECs0360 or ECs2510

62. Chitobiose transport via PEP:Pyr PTS (periplasm)
   N,N'-diacetylchitobiose [periplasm] + Phosphoenolpyruvate [cytosol] -> Diacetylchitobiose-6-phosphate [cytosol] + Pyruvate [cytosol]
   Genes: ECs3288

63. Biotin transport via proton symport (periplasm)
   Biotin [periplasm] + H+ [periplasm] -> Biotin [cytosol] + H+ [cytosol]

64. Butanesulfonate transport via ABC system (periplasm)
   ATP [cytosol] + Butanesulfonate [periplasm] + H2O [cytosol] -> ADP [cytosol] + Butanesulfonate [cytosol] + H+ [cytosol] + Phosphate [cytosol]
   Genes: (ECs1019 and ECs1016 and ECs1017) or (ECs0419 and ECs0420 and ECs0421)

65. Cobinamide transport via ABC system (uptake, periplasm), EC 3.6.3.33
   ATP [cytosol] + Cobinamide [periplasm] + H2O [cytosol] -> ADP [cytosol] + Cobinamide [cytosol] + H+ [cytosol] + Phosphate [cytosol]
   Genes: ECs2418 and ECs2416 and ECs0162

66. Cob(1)alamin transport via ABC system (periplasm), EC 3.6.3.33
   ATP [cytosol] + Cob(I)alamin [periplasm] + H2O [cytosol] -> ADP [cytosol] + Cob(I)alamin [cytosol] + H+ [cytosol] + Phosphate [cytosol]
   Genes: ECs2418 and ECs2416 and ECs0162

67. CO2 transporter via diffusion (periplasm)
   CO2 [periplasm] <-> CO2 [cytosol]
   Genes: none (spontaneous)

68. Ethanolamine transport in via proton symport
   Ethanolamine [periplasm] + H+ [periplasm] -> Ethanolamine [cytosol] + H+ [cytosol]

69. Coprogen transport via ABC system (periplasm)
   ATP [cytosol] + Coprogen [periplasm] + H2O [cytosol] -> ADP [cytosol] + Coprogen [cytosol] + H+ [cytosol] + Phosphate [cytosol]
   Genes: ECs0157 and ECs0155 and ECs0156

70. L-ascorbate transport via PEP:Pyr PTS (periplasm)
   L-Ascorbate [periplasm] + Phosphoenolpyruvate [cytosol] -> L-ascorbate-6-phosphate [cytosol] + Pyruvate [cytosol]
   Genes: ECs3287 and ECs3288 and ECs5171 and ECs5170 and ECs5169

71. Cytidine transport in via proton symport (periplasm)
   Cytidine [periplasm] + H+ [periplasm] -> Cytidine [cytosol] + H+ [cytosol]
   Genes: ECs3272 or ECs3840

72. D-lactate transport via proton symport (periplasm)
   H+ [periplasm] + D-Lactate [periplasm] <-> H+ [cytosol] + D-Lactate [cytosol]
   Genes: ECs4481

73. Deoxyadenosine transport in via proton symport (periplasm)
   Deoxyadenosine [periplasm] + H+ [periplasm] -> Deoxyadenosine [cytosol] + H+ [cytosol]
   Genes: ECs3840 or ECs3272

74. L-carnitine transport via ABC system (periplasm)
   ATP [cytosol] + L-Carnitine [periplasm] + H2O [cytosol] -> ADP [cytosol] + L-Carnitine [cytosol] + H+ [cytosol] + Phosphate [cytosol]
   Genes: ECs3540 and ECs3541 and ECs3542

75. L-carnitine outward transport (H+ antiport)
   L-Carnitine [periplasm] + H+ [periplasm] <-> L-Carnitine [cytosol] + H+ [cytosol]
   Genes: ECs5093

76. Carnitine/butyrobetaine antiporter (periplasm)
   L-Carnitine [periplasm] + Gamma-butyrobetaine [cytosol] -> L-Carnitine [cytosol] + Gamma-butyrobetaine [periplasm]
   Genes: ECs0043

77. D-alanine transport in via proton symport (periplasm)
   D-Alanine [periplasm] + H+ [periplasm] -> D-Alanine [cytosol] + H+ [cytosol]
   Genes: ECs5186

78. Cytosine transport in via proton symport (periplasm)
   Cytosine [periplasm] + H+ [periplasm] -> Cytosine [cytosol] + H+ [cytosol]
   Genes: ECs0389

79. Crotonobetaine transport via ABC system (periplasm)
   ATP [cytosol] + Crotonobetaine [periplasm] + H2O [cytosol] -> ADP [cytosol] + Crotonobetaine [cytosol] + H+ [cytosol] + Phosphate [cytosol]
   Genes: ECs3540 and ECs3541 and ECs3542

80. Cronobetaine outward transport (H+ antiport)
   Crotonobetaine [periplasm] + H+ [periplasm] <-> Crotonobetaine [cytosol] + H+ [cytosol]
   Genes: ECs5093

81. M-diaminopimelic acid ABC transport (periplasm)
   Meso-2,6-Diaminoheptanedioate [periplasm] + ATP [cytosol] + H2O [cytosol] -> Meso-2,6-Diaminoheptanedioate [cytosol] + ADP [cytosol] + H+ [cytosol] + Phosphate [cytosol]

82. L-asparagine transport via ABC system (periplasm)
   L-Asparagine [periplasm] + ATP [cytosol] + H2O [cytosol] -> ADP [cytosol] + L-Asparagine [cytosol] + H+ [cytosol] + Phosphate [cytosol]

83. L-asparagine reversible transport via proton symport (periplasm)
   L-Asparagine [periplasm] + H+ [periplasm] <-> L-Asparagine [cytosol] + H+ [cytosol]
   Genes: ECs2057

84. Arsenite efflux via ATP hydrolysis (periplasm), EC 3.6.3.16
   Arsenite [cytosol] + ATP [cytosol] + H2O [cytosol] -> ADP [cytosol] + Arsenite [periplasm] + H+ [cytosol] + Phosphate [cytosol]
   Genes: ECs4374

85. Cyanate transport via proton symport (periplasm)
   Cyanate [periplasm] + H+ [periplasm] -> Cyanate [cytosol] + H+ [cytosol]
   Genes: ECs0394

86. Deoxycytidine transport in via proton symport (periplasm)
   Deoxycytidine [periplasm] + H+ [periplasm] -> Deoxycytidine [cytosol] + H+ [cytosol]
   Genes: ECs3272 or ECs3840

87. 2-dehydro-3-deoxy-D-gluconate transport via proton symport, reversible (periplasm)
   2-Dehydro-3-deoxy-D-gluconate [periplasm] + H+ [periplasm] <-> 2-Dehydro-3-deoxy-D-gluconate [cytosol] + H+ [cytosol]
   Genes: ECs4835

88. D-cysteine uptake via ABC system (periplasm)
   ATP [cytosol] + D-Cysteine [periplasm] + H2O [cytosol] -> ADP [cytosol] + D-Cysteine [cytosol] + H+ [cytosol] + Phosphate [cytosol]

89. Deoxyguanosine transport in via proton symport (periplasm)
   Deoxyguanosine [periplasm] + H+ [periplasm] -> Deoxyguanosine [cytosol] + H+ [cytosol]
   Genes: ECs3840

90. Dihydroxyacetone transport via facilitated diffusion (periplasm)
   Dihydroxyacetone [periplasm] <-> Dihydroxyacetone [cytosol]

91. Deoxyuridine transport in via proton symport (periplasm)
   Deoxyuridine [periplasm] + H+ [periplasm] -> Deoxyuridine [cytosol] + H+ [cytosol]
   Genes: ECs3840 or ECs3272

92. Deoxyinosine transport in via proton symport (periplasm)
   Deoxyinosine [periplasm] + H+ [periplasm] -> Deoxyinosine [cytosol] + H+ [cytosol]
   Genes: ECs3840

93. L-aspartate transport via ABC system (periplasm), EC 3.6.3.21
   L-Aspartate [periplasm] + ATP [cytosol] + H2O [cytosol] -> ADP [cytosol] + L-Aspartate [cytosol] + H+ [cytosol] + Phosphate [cytosol]
   Genes: ECs0694 and ECs0693 and ECs0692 and ECs0691

94. Aspartate transport via proton symport (2 H) (periplasm)
   L-Aspartate [periplasm] + 2 H+ [periplasm] -> L-Aspartate [cytosol] + 2 H+ [cytosol]
   Genes: ECs4408

95. Dimethyl sulfoxide transport via diffusion (periplasm)
   Dimethyl sulfoxide [periplasm] <-> Dimethyl sulfoxide [cytosol]
   Genes: none (spontaneous)

96. L-asparate transport via proton symport (3 H) (periplasm)
   L-Aspartate [periplasm] + 3 H+ [periplasm] -> L-Aspartate [cytosol] + 3 H+ [cytosol]
   Genes: ECs5119 or ECs5105

97. D-serine transport in via proton symport (periplasm)
   H+ [periplasm] + D-Serine [periplasm] -> H+ [cytosol] + D-Serine [cytosol]
   Genes: ECs5186

98. Ethanesulfonate transport via ABC system (periplasm)
   ATP [cytosol] + Ethanesulfonate [periplasm] + H2O [cytosol] -> ADP [cytosol] + Ethanesulfonate [cytosol] + H+ [cytosol] + Phosphate [cytosol]
   Genes: ECs1019 and ECs1016 and ECs1017

99. Ethanol reversible transport via diffusion (periplasm)
   Ethanol [periplasm] <-> Ethanol [cytosol]
   Genes: none (spontaneous)

100. Fructoselysine transport via proton symport (periplasm)
   Fructoselysine [periplasm] + H+ [periplasm] -> Fructoselysine [cytosol] + H+ [cytosol]
   Genes: ECs4221

101. D-fructuronate transport via proton symport, reversible (periplasm)
   D-Fructuronate [periplasm] + H+ [periplasm] <-> D-Fructuronate [cytosol] + H+ [cytosol]
   Genes: ECs5280

102. Fructose-6-phosphate transport via phosphate antiport (periplasm)
   D-Fructose 6-phosphate [periplasm] + 2 Phosphate [cytosol] -> D-Fructose 6-phosphate [cytosol] + 2 Phosphate [periplasm]
   Genes: ECs4603

103. Fructose transport via PEP:Pyr PTS (f6p generating) (periplasm)
   D-Fructose [periplasm] + Phosphoenolpyruvate [cytosol] -> D-Fructose 6-phosphate [cytosol] + Pyruvate [cytosol]
   Genes: ECs2527 and ECs2528 and ECs2529 and ECs3287 and ECs3288

104. D-fructose transport via PEP:Pyr PTS (periplasm)
   D-Fructose [periplasm] + Phosphoenolpyruvate [cytosol] -> D-Fructose 1-phosphate [cytosol] + Pyruvate [cytosol]
   Genes: ECs3059 and ECs3061 and ECs3287 and ECs3288

105. L-fucose transport via proton symport (periplasm)
   L-Fucose [periplasm] + H+ [periplasm] <-> L-Fucose [cytosol] + H+ [cytosol]
   Genes: ECs3661

106. Enterochelin transport (secretion)
   Enterochelin [cytosol] + H+ [periplasm] -> Enterochelin [periplasm] + H+ [cytosol]
   Genes: ECs0630

107. Fumarate transport via proton symport (2 H) (periplasm)
   Fumarate [periplasm] + 2 H+ [periplasm] -> Fumarate [cytosol] + 2 H+ [cytosol]
   Genes: ECs4408

108. Fumarate transport via proton symport (3 H) (periplasm)
   Fumarate [periplasm] + 3 H+ [periplasm] -> Fumarate [cytosol] + 3 H+ [cytosol]
   Genes: ECs5119 or ECs5105 or ECs0660

109. Sn-glycerol-3-phosphocholine transport via ABC system (periplasm)
   ATP [cytosol] + Sn-Glycero-3-phosphocholine [periplasm] + H2O [cytosol] -> ADP [cytosol] + Sn-Glycero-3-phosphocholine [cytosol] + H+ [cytosol] + Phosphate [cytosol]
   Genes: ECs4298 and ECs4299 and ECs4296 and ECs4297

110. Sn-glycerol-3-phosphoethanolamine transport via ABC system (periplasm)
   ATP [cytosol] + Sn-Glycero-3-phosphoethanolamine [periplasm] + H2O [cytosol] -> ADP [cytosol] + Sn-Glycero-3-phosphoethanolamine [cytosol] + H+ [cytosol] + Phosphate [cytosol]
   Genes: ECs4298 and ECs4299 and ECs4296 and ECs4297

111. Glucose-6-phosphate transport via phosphate antiport (periplasm)
   D-Glucose 6-phosphate [periplasm] + 2 Phosphate [cytosol] -> D-Glucose 6-phosphate [cytosol] + 2 Phosphate [periplasm]
   Genes: ECs4603

112. Sn-glycerol-3-phosphoglycerol transport via ABC system (periplasm)
   ATP [cytosol] + Glycerophosphoglycerol [periplasm] + H2O [cytosol] -> ADP [cytosol] + Glycerophosphoglycerol [cytosol] + H+ [cytosol] + Phosphate [cytosol]
   Genes: ECs4298 and ECs4299 and ECs4296 and ECs4297

113. Sn-glycerol-3-phosphoethanolamine transport via ABC system (periplasm)
   ATP [cytosol] + Sn-Glycero-3-phospho-1-inositol [periplasm] + H2O [cytosol] -> ADP [cytosol] + Sn-Glycero-3-phospho-1-inositol [cytosol] + H+ [cytosol] + Phosphate [cytosol]
   Genes: ECs4298 and ECs4299 and ECs4296 and ECs4297

114. Sn-glycerol-3-phosphoserine transport via ABC system (periplasm)
   ATP [cytosol] + Glycerophosphoserine [periplasm] + H2O [cytosol] -> ADP [cytosol] + Glycerophosphoserine [cytosol] + H+ [cytosol] + Phosphate [cytosol]
   Genes: ECs4298 and ECs4299 and ECs4296 and ECs4297

115. L-galactonate transport via proton symport (periplasm)
   L-Galactonate [periplasm] + H+ [periplasm] -> L-Galactonate [cytosol] + H+ [cytosol]
   Genes: ECs5316

116. D-galactonate transport via proton symport (periplasm)
   D-Galactonate [periplasm] + H+ [periplasm] -> D-Galactonate [cytosol] + H+ [cytosol]
   Genes: dgoT

117. D-galactarte transport via proton symport, reversible (periplasm)
   D-Galactarate [periplasm] + H+ [periplasm] <-> D-Galactarate [cytosol] + H+ [cytosol]
   Genes: ECs3649 or ECs4005

118. D-glucarate transport via proton symport, reversible (periplasm)
   D-Glucarate [periplasm] + H+ [periplasm] <-> D-Glucarate [cytosol] + H+ [cytosol]
   Genes: ECs4005 or ECs3649

119. Galactitol transport via PEP:Pyr PTS (periplasm)
   Galactitol [periplasm] + Phosphoenolpyruvate [cytosol] -> Galactitol 1-phosphate [cytosol] + Pyruvate [cytosol]
   Genes: ECs2897 and ECs2896 and ECs2895 and ECs3287 and ECs3288

120. D-galacturonate transport via proton symport, reversible (periplasm)
   D-Galacturonate [periplasm] + H+ [periplasm] <-> D-Galacturonate [cytosol] + H+ [cytosol]
   Genes: ECs3975

121. D-glucuronate transport via proton symport, reversible (periplasm)
   D-Glucuronate [periplasm] + H+ [periplasm] <-> D-Glucuronate [cytosol] + H+ [cytosol]
   Genes: ECs4835 or ECs3975

122. D-galactose transport via ABC system (periplasm), EC 3.6.3.17
   ATP [cytosol] + D-Galactose [periplasm] + H2O [cytosol] -> ADP [cytosol] + D-Galactose [cytosol] + H+ [cytosol] + Phosphate [cytosol]
   Genes: (ECs3041 and ECs3042 and ECs3040) or (ECs5208 and ECs5205 and ECs5206 and ECs5207)

123. D-galactose transport in via proton symport (periplasm)
   D-Galactose [periplasm] + H+ [periplasm] -> D-Galactose [cytosol] + H+ [cytosol]
   Genes: ECs3819

124. D-glucose transport via ABC system (periplasm), EC 3.6.3.17
   ATP [cytosol] + D-Glucose [periplasm] + H2O [cytosol] -> ADP [cytosol] + D-Glucose [cytosol] + H+ [cytosol] + Phosphate [cytosol]
   Genes: ECs3041 and ECs3042 and ECs3040

125. D-glucose transport via PEP:Pyr PTS (periplasm)
   D-Glucose [periplasm] + Phosphoenolpyruvate [cytosol] -> D-Glucose 6-phosphate [cytosol] + Pyruvate [cytosol]
   Genes: (ECs3289 and ECs2329 and ECs3287 and ECs3288) or (ECs3289 and ECs1479 and ECs3287 and ECs3288) or (ECs2527 and ECs2528 and ECs2529 and ECs3287 and ECs3288)

126. D-glucose transport in via proton symport (periplasm)
   D-Glucose [periplasm] + H+ [periplasm] -> D-Glucose [cytosol] + H+ [cytosol]
   Genes: ECs3819

127. D-Glucosamine 6-phosphate transport via phosphate antiport (periplasm)
   D-Glucosamine 6-phosphate [periplasm] + 2 Phosphate [cytosol] -> D-Glucosamine 6-phosphate [cytosol] + 2 Phosphate [periplasm]
   Genes: ECs4603

128. D-glucosamine transport via PEP:Pyr PTS (periplasm)
   D-Glucosamine [periplasm] + Phosphoenolpyruvate [cytosol] -> D-Glucosamine 6-phosphate [cytosol] + Pyruvate [cytosol]
   Genes: ECs2527 and ECs2528 and ECs2529 and ECs3287 and ECs3288

129. L-glutamine transport via ABC system (periplasm), EC 3.6.3.21
   ATP [cytosol] + L-Glutamine [periplasm] + H2O [cytosol] -> ADP [cytosol] + L-Glutamine [cytosol] + H+ [cytosol] + Phosphate [cytosol]
   Genes: ECs0889 and ECs0888 and ECs0887

130. L-glutamate transport via ABC system (periplasm), EC 3.6.3.21
   ATP [cytosol] + L-Glutamate [periplasm] + H2O [cytosol] -> ADP [cytosol] + L-Glutamate [cytosol] + H+ [cytosol] + Phosphate [cytosol]
   Genes: ECs0694 and ECs0693 and ECs0692 and ECs0691

131. 4-aminobutyrate/glutamate antiport (periplasm)
   4-Aminobutanoate [cytosol] + L-Glutamate [periplasm] <-> 4-Aminobutanoate [periplasm] + L-Glutamate [cytosol]
   Genes: ECs2097

132. 4-aminobutyrate transport in via proton symport (periplasm)
   4-Aminobutanoate [periplasm] + H+ [periplasm] -> 4-Aminobutanoate [cytosol] + H+ [cytosol]
   Genes: ECs3524

133. L-glutamate transport via proton symport, reversible (periplasm)
   L-Glutamate [periplasm] + H+ [periplasm] <-> L-Glutamate [cytosol] + H+ [cytosol]
   Genes: ECs5059

134. Na+/glutamate symport (periplasm)
   L-Glutamate [periplasm] + Sodium [periplasm] -> L-Glutamate [cytosol] + Sodium [cytosol]
   Genes: ECs4529

135. Glyceraldehyde facilitated diffusion (periplasm)
   D-Glyceraldehyde [periplasm] <-> D-Glyceraldehyde [cytosol]
   Genes: ECs4852

136. D-gluconate transport via proton symport, reversible (periplasm)
   D-Gluconate [periplasm] + H+ [periplasm] <-> D-Gluconate [cytosol] + H+ [cytosol]
   Genes: ECs5280 or ECs4285 or ECs4257

137. Glycine betaine transport via ABC system (periplasm)
   ATP [cytosol] + Glycine betaine [periplasm] + H2O [cytosol] -> ADP [cytosol] + Glycine betaine [cytosol] + H+ [cytosol] + Phosphate [cytosol]
   Genes: ECs3015 and ECs3016 and ECs3017 and ECs3018

138. Glycine betaine transport via proton symport (periplasm)
   Glycine betaine [periplasm] + H+ [periplasm] -> Glycine betaine [cytosol] + H+ [cytosol]
   Genes: ECs2510 or ECs5093

139. Glycolate transport via proton symport, reversible (periplasm)
   Glycolate [periplasm] + H+ [periplasm] <-> Glycolate [cytosol] + H+ [cytosol]
   Genes: ECs4481

140. Glycolate transport via sodium symport (periplasm)
   Glycolate [periplasm] + Sodium [periplasm] -> Glycolate [cytosol] + Sodium [cytosol]
   Genes: ECs5049

141. Sn-Glycerol 2-phosphate transport via ABC system (periplasm)
   ATP [cytosol] + Glycerol 2-phosphate [periplasm] + H2O [cytosol] -> ADP [cytosol] + Glycerol 2-phosphate [cytosol] + H+ [cytosol] + Phosphate [cytosol]
   Genes: ECs4298 and ECs4299 and ECs4296 and ECs4297

142. Sn-Glycerol 3-phosphate transport via ABC system (periplasm), EC 3.6.3.20
   ATP [cytosol] + Glycerol 3-phosphate [periplasm] + H2O [cytosol] -> ADP [cytosol] + Glycerol 3-phosphate [cytosol] + H+ [cytosol] + Phosphate [cytosol]
   Genes: ECs4298 and ECs4299 and ECs4296 and ECs4297

143. Glycerol transport via channel (periplasm)
   Glycerol [cytosol] <-> Glycerol [periplasm]
   Genes: ECs4852 (can also be spontaneous)

144. Glycerol-3-phosphate : phosphate antiporter (periplasm)
   Glycerol 3-phosphate [periplasm] + Phosphate [cytosol] -> Glycerol 3-phosphate [cytosol] + Phosphate [periplasm]
   Genes: ECs3125

145. Glycine transport in via proton symport (periplasm)
   Glycine [periplasm] + H+ [periplasm] -> Glycine [cytosol] + H+ [cytosol]
   Genes: ECs5186 or ECs2510

146. Glycine transport in via proton symport (periplasm)
   Glycine [periplasm] + H+ [periplasm] <-> Glycine [cytosol] + H+ [cytosol]

147. D-glycerate transport via proton symport, reversible (periplasm)
   (R)-Glycerate [periplasm] + H+ [periplasm] <-> (R)-Glycerate [cytosol] + H+ [cytosol]
   Genes: ECs3649 or ECs4005

148. Glycine transport in via sodium symport (periplasm)
   Glycine [periplasm] + Sodium [periplasm] -> Glycine [cytosol] + Sodium [cytosol]
   Genes: ECs0007

149. H2O transport via diffusion (periplasm)
   H2O [periplasm] <-> H2O [cytosol]
   Genes: ECs0961 (can also be spontaneous)

150. H2s transport (periplasm)
   Hydrogen sulfide [cytosol] -> Hydrogen sulfide [periplasm]
   Genes: none (spontaneous)

151. Hydrogen transport diffusion (periplasm)
   Hydrogen [periplasm] <-> Hydrogen [cytosol]
   Genes: none (spontaneous)

152. Guanosine transport in via proton symport (periplasm)
   Guanosine [periplasm] + H+ [periplasm] -> Guanosine [cytosol] + H+ [cytosol]
   Genes: ECs3840

153. Formaldehyde transport via diffusion (periplasm)
   Formaldehyde [periplasm] <-> Formaldehyde [cytosol]
   Genes: none (spontaneous)

154. 3-hydroxycinnamic acid transport via proton symport, reversible (periplasm)
   3-hydroxycinnamic acid [periplasm] + H+ [periplasm] <-> 3-hydroxycinnamic acid [cytosol] + H+ [cytosol]
   Genes: ECs0408

155. Guanine transport in via proton symport (periplasm)
   Guanine [periplasm] + H+ [periplasm] -> Guanine [cytosol] + H+ [cytosol]
   Genes: ECs4530

156. Guanine transport via diffusion (periplasm)
   Guanine [periplasm] <-> Guanine [cytosol]

157. L-histidine transport via ABC system (periplasm), EC 3.6.3.21
   ATP [cytosol] + H2O [cytosol] + L-Histidine [periplasm] -> ADP [cytosol] + H+ [cytosol] + L-Histidine [cytosol] + Phosphate [cytosol]
   Genes: ECs3193 and ECs3191 and ECs3190 and ECs3192

158. L-histidine reversible transport via proton symport (periplasm)
   H+ [periplasm] + L-Histidine [periplasm] <-> H+ [cytosol] + L-Histidine [cytosol]
   Genes: ECs0116

159. Hypoxanthine transport (periplasm)
   Hypoxanthine [periplasm] <-> Hypoxanthine [cytosol]

160. L-homoserineserine efflux via proton symport
   H+ [periplasm] + L-Homoserine [cytosol] -> H+ [cytosol] + L-Homoserine [periplasm]
   Genes: ECs0891 or ECs4754

161. 3-(3-hydroxyphenyl)propionate transport via proton symport, reversible (periplasm)
   3-(3-hydroxy-phenyl)propionate [periplasm] + H+ [periplasm] <-> 3-(3-hydroxy-phenyl)propionate [cytosol] + H+ [cytosol]
   Genes: ECs0408

162. L-isoleucine transport via ABC system (periplasm)
   ATP [cytosol] + H2O [cytosol] + L-Isoleucine [periplasm] -> ADP [cytosol] + H+ [cytosol] + L-Isoleucine [cytosol] + Phosphate [cytosol]
   Genes: ECs4301 and ECs4302 and ECs4304 and ECs4309 and ECs4303

163. L-isoleucine reversible transport via proton symport (periplasm)
   H+ [periplasm] + L-Isoleucine [periplasm] <-> H+ [cytosol] + L-Isoleucine [cytosol]
   Genes: ECs0451

164. Na+/myo-inositol symporter (periplasm)
   Myo-Inositol [periplasm] + Sodium [periplasm] -> Myo-Inositol [cytosol] + Sodium [cytosol]
   Genes: ECs4620

165. Inosine transport in via proton symport (periplasm)
   H+ [periplasm] + Inosine [periplasm] -> H+ [cytosol] + Inosine [cytosol]
   Genes: ECs3840

166. L-lactate reversible transport via proton symport (periplasm)
   H+ [periplasm] + L-Lactate [periplasm] <-> H+ [cytosol] + L-Lactate [cytosol]
   Genes: ECs4481

167. Isethionate transport via ABC system (periplasm)
   ATP [cytosol] + H2O [cytosol] + Isethionic acid [periplasm] -> ADP [cytosol] + H+ [cytosol] + Isethionic acid [cytosol] + Phosphate [cytosol]
   Genes: (ECs0419 and ECs0420 and ECs0421) or (ECs1019 and ECs1016 and ECs1017)

Subsystem: Transport, Inner Membrane